Regulon: YvfU regulon
Species: Bacillus licheniformis DSM 13
Database: RegPrecise 3
Biological process: Metabolite transport
Effector: YvfT, sensor histidine kinase
Regulator family: LuxR
Regulator locus tag: BLi04304
Regulog: YvfU - Bacillales
Regulator type: Transcription factor
Regulation mode: repressor
Size: 6 genes in 1 operons
Method: comparative genomics reconstruction; positions are relative to the first gene's start codon

Regulated operons:
- yvfR-yvfS-yvfS-BLi04302-yvfT-yvfU. Site: ATGACAT-(0)-TTGTCAT at -98 (score 7.9). Genes: yvfR (BLi04298): Putative ABC efflux transporter ATP-binding protein; yvfS (BLi04299): Putative ABC transporter permease; yvfS (BLi04300): Putative ABC transporter permease; BLi04302: Similar to signal transduction histidine kinase; yvfT (BLi04303): Two-component sensor histidine kinase; yvfU (BLi04304): Two-component response regulator.
